Protein kinase C pathway for prolactin regulation of metabolic gene expression in prostate epithelial cells as represented by mitochondrial aspartate aminotransferase
A Proposed Efficacious Treatment with Clioquinol (Zinc Ionophore) and Cabergoline (Prolactin Dopamine Agonist) for the Treatment of Terminal Androgen-independent Prostate Cancer. Why and How?. Leslie C. Costello, et al. J Clin Res Oncol. 2019;2(1):https://asclepiusopen.com/journal-of-clinical-research-in-oncology/volume-2-issue-1/1.pdf. PMC6392423, F8

Protein kinase C pathway for prolactin regulation of metabolic gene expression in prostate epithelial cells as represented by mitochondrial aspartate aminotransferase. Prolactin receptor complex (PRL-R); phospholipase C (PLC); diacylglycerol (DG); inositol triphosphate (IP3); protein kinase C (PKC); transcription factor (TF); TPA response element (TRE)

Automatic matches of the figure's words to Homo sapiens gene names (unchecked): PRL, TF, JUN, FOS
Automatic matches of the figure's words to Mus musculus gene names (unchecked): Prl, Ps, Jun, Fos
